TNF-IRF1 signaling pathway
KEGG network element N00374, Homo sapiens
Type: Reference

## Definition
TNF -> TNFRSF1B -> IRF1 => IFNB1

## Steps
1. TNF activates TNFRSF1B.
2. TNFRSF1B activates IRF1.
3. IRF1 induces expression of IFNB1.

## Genes
  TNF; tumor necrosis factor (GeneID 7124)
  TNFRSF1B; TNF receptor superfamily member 1B (GeneID 7133)
  IRF1; interferon regulatory factor 1 (GeneID 3659)
  IFNB1; interferon beta 1 (GeneID 3456)

## Network maps
  TNF signaling (nt06516)
  Human papillomavirus (HPV) (nt06166)

## Pathways
  TNF signaling pathway (hsa04668)

## References
  Venkatesh D et al. Endothelial TNF receptor 2 induces IRF1 transcription factor-dependent interferon-beta autocrine signaling to promote monocyte recruitment. Immunity 38:1025-37 (2013) PMID:23623383
  Al-Lamki RS and Mayadas TN. TNF receptors: signaling pathways and contribution to renal dysfunction. Kidney Int 87:281-96 (2015) PMID:25140911
